Phenols
Rattus norvegicus, Comparative Toxicogenomics Database, MeSH D010636

Interactions in context:
- Phenols analog inhibits the reaction [Metribolone binds to AR protein] (PMID 3695475)
- SULT1A1 protein results in increased sulfation of Phenols (PMID 23026138)
